Relations of Homo sapiens AKR1C4 in Recon X, through Pathway Commons
These relations were computed from reaction records, so a cited paper may support only one of the underlying steps.

AKR1C4 catalyses a step that follows the step catalysed by AKR1D1 [PMID 7508385, 11158055, 12543708, 12604236, 18624455]; HSD3B2 [PMID 7650035, 11384872, 14643063]; SRD5A1 [PMID 2339109, 7382504, 7650035, 10998348, 12604236, 14643063 and 2 more]; SRD5A2 [PMID 7382504, 7650035, 10998348, 14643063]; STS [PMID 2969800, 7650035, 14643063].
AKR1C4 catalyses a step that precedes the step catalysed by FASN [PMID 271969, 1591235, 4026854, 7077149]; HSD17B7 [PMID 7650035, 14643063]; PAPSS1 [PMID 1119805, 2383427, 11931637, 12716056]; PAPSS2 [PMID 1119805, 2383427, 11931637, 12716056]; SLC13A4 [PMID 1119805, 2383427, 10535998, 15607730]; SLC25A10 [PMID 1119805, 2383427, 4441366, 14598172]; STS [PMID 1119805, 1606923, 2383427, 2969800, 7650035, 10049998 and 2 more]; UGT1A10 [PMID 7650035, 9295054, 11300766, 14643063, 15117964]; UGT2B17 [PMID 7650035, 9295054, 11300766, 14643063, 15117964]; UGT2B28 [PMID 7650035, 9295054, 11300766, 14643063, 15117964]; UGT2B7 [PMID 7650035, 9295054, 11300766, 14643063, 15117964]; UROD [PMID 1119805, 2383427, 4424886, 4441366, 5099217, 8329439 and 2 more].
AKR1C4 controls consumption of 5alpha-androstane-3,17-dione [PMID 7650035, 14643063]; 7alpha,12alpha-dihydroxy-5beta-cholestan-3-one [PMID 11158055, 12543708]; 7alpha-hydroxy-5beta-cholestan-3-one [PMID 11158055, 12543708]; androsterone [PMID 7650035, 14643063]; hydroxidodioxidosulfidosulfate(1-) [PMID 1119805, 2383427].
AKR1C4 controls production of 5alpha-androstane-3,17-dione [PMID 7650035, 14643063]; 5beta-cholestane-3alpha,7alpha,12alpha-triol [PMID 11158055, 12543708]; 5beta-cholestane-3alpha,7alpha-diol [PMID 11158055, 12543708]; androsterone [PMID 7650035, 14643063]; hydrosulfide [PMID 1119805, 2383427]; sulfate [PMID 1119805, 2383427].